Caption: Molecular mechanisms for the functions of estrogen receptors. Genomic pathway: Estrogen binding leads to dimerization of ERs, then ERs translocate into nucleus and interact with transcriptional co-activators and/or co-repressor and bind to genomic DNA at specific sequences known as estrogen response elements (EREs) to activate or repress the transcription of specific genes. Non-genomic signaling pathway: Membrane ERs interact with SRC/G protein and activate PI3K/Akt signaling. Both MAPK signaling initiated by binding of growth factors to receptor tyrosine kinases and PI3K/Akt signaling can modify cytosolic ERs, which may interact with other transcription factors and modulate the transcription of specific genes. GF: Growth factor; RTK: Receptor tyrosine kinase; GP: G proteins; CoA: Transcription co-activator; CoR: Transcription co-receptor; TFs: Transcription factors; MAPK: Mitogen activated protein kinase; PI3K: Phosphoinositide 3 kinase; ERs: Estrogen receptors.
Paper: Estrogen receptors in gastric cancer: Advances and perspectives. Muhammad Saif Ur Rahman, et al. World J Gastroenterol. 2016 Feb 28;22(8):2475-2482. PMC4768193, F2
Pathway figure: Molecular mechanisms for the functions of estrogen receptors
